# cetilistat
Type: synthetic organic, approved drug

Targets:
- pancreatic lipase [PNLIP] (inhibitor, inhibition; pIC50 8.2; human)
- pancreatic lipase [Pnlip] (inhibitor, inhibition; pIC50 7.3; rat)